Fatty acid biosynthesis in Koribacter versatilis (strain Ellin345)

Class: Lipid metabolism

Member: Acyl carrier protein, gene acpP (Acid345_4505), UniProt Q1IHZ5
  Location: Cytoplasm
  Function: Carrier of the growing fatty acid chain in fatty acid biosynthesis.
  Evidence for the pathway: by sequence model
Member: Beta-ketoacyl-[acyl-carrier-protein] synthase III, gene fabH (Acid345_2017), UniProt Q1IQ32, EC 2.3.1.180
  malonyl-[ACP] + acetyl-CoA + H(+) = 3-oxobutanoyl-[ACP] + CO2 + CoA [RHEA:12080]
  Location: Cytoplasm
  Evidence for the pathway: by sequence model
